Caption: Cholesterol degradation pathway genes upregulated after macrophage infection. M. bovis BCG genes significantly induced intracellularly are marked on the cholesterol degradation pathway []. Gene name and log2 fold change (L2FC) values are detailed alongside M. bovis AF2122/97 and M. tuberculosis H37Rv identifiers.
Paper: Dissecting the Mycobacterium bovis BCG Response to Macrophage Infection to Help Prioritize Targets for Anti-Tuberculosis Drug and Vaccine Discovery. Jamie Medley, et al. Vaccines (Basel). 2022 Jan;10(1):113. PMC8780277, F3
Pathway figure: Dissecting the Mycobacterium bovis BCG Response to Macrophage Infection to Help Prioritize Targets for Anti-Tuberculosis Drug and Vaccine Discovery
